MNXR206305: reaction in the MetaNetX namespace

Reaction: beta-D-galacturonate (MNXM1106181) + 390 H2O (WATER) = 195 methanol (MNXM729799) + 390 aldehydo-D-galacturonate (MNXM736226)
Not balanced or not checked.
Compounds:
- beta-D-galacturonate (MNXM1106181; chebi:85312), C6H9O7, charge -1, SMILES O=C([O-])[C@H]1O[C@@H](O)[C@H](O)[C@@H](O)[C@H]1O
- H2O (WATER; mnx:WATER), H2O, charge 0, SMILES [H]O[H]
- methanol (MNXM729799; chebi:17790), CH4O, charge 0, SMILES [H]OC([H])([H])[H]
- aldehydo-D-galacturonate (MNXM736226; chebi:12952), C6H9O7, charge -1, SMILES O=C[C@H](O)[C@@H](O)[C@@H](O)[C@H](O)C(=O)[O-]

The same reaction in each source database:
- VMH PECTIN_DEGe: 390 Water + h + pectins => 390 D-Galacturonate + 195 methanol
- VMH PECTIN_DEGepp: 390 Water + h + pectins => 390 D-Galacturonate + 195 methanol
